Regulation and Cell signaling

ModelSEED model template for Gram-negative bacteria, version 7. Each reaction is followed by the functional roles that bring it into a model.

H2O + Pyruvate + Ubiquinone-8 => CO2 + Acetate + Ubiquinol-8 (rxn09167; conditional)
  requires: Pyruvate oxidase [ubiquinone, cytochrome] (EC 1.2.2.2) OR pyruvate dehydrogenase (quinone) (EC 1.2.5.1)